MNXR164693: reaction in the MetaNetX namespace

Reaction: a reduced two electron carrier + 7,8-didehydro-3-methylprostreptovaricin = 3-methylprostreptovaricin + Acceptor
Not balanced or not checked.

The same reaction in each source database:
- MetaCyc RXN-20264: 3-methylprostreptovaricin + an oxidized electron carrier => 7,8-didehydro-3-methylprostreptovaricin + a reduced two electron carrier
